WDR48
Organism: Homo sapiens

Complexes listed under this subunit:
- WDR48 x2 [PDB; PDB:5l8e]
- HT_SC_Cluster225: USP12, USP1, USP46, WDR48, USP35 [Compleat]
- USP46-UAF1 complex: USP46, WDR48 [CORUM, hu.MAP3; PMID 19075014]
- USP12-UAF1 complex: USP12 x4, WDR48 x4 [CORUM, PDB; PMID 19075014; PDB:5k1b, PDB:5k1a]
- Akt-PHLPP1-PHLPP2-FANCI-FANCD2-USP1-UAF1 complex: PHLPP1, USP1, AKT1, PHLPP2, WDR48, FANCD2, FANCI [CORUM; PMID 27097374]
- USP12-DMWD deubiquitinase complex: USP12, DMWD, WDR48 [ComplexPortal; PMID 33844468, 27373336, 14755292; PDB:5K1B, PDB:5K1A]
- USP1-UAF1 complex: USP1 x2, WDR48 x2 [CORUM, Compleat, ComplexPortal, PDB; PMID 18082604, 19075014, 33795880, 14755292; PDB:7AY0, PDB:9n9y, PDB:7ay0]
- WDR20-USP46-UAF1 complex: USP46, WDR48, WDR20 [CORUM, ComplexPortal, hu.MAP, hu.MAP3; PMID 20147737, 31632687, 37798301, 30466959, 14755292; PDB:6jlq]
- WDR20-USP12-UAF1 complex: USP12, WDR48, WDR20 [CORUM, ComplexPortal, PDB; PMID 30466959, 20147737, 14755292, 27373336; PDB:5K1B, PDB:5k1c, PDB:5K1C, PDB:5K1A]